Glucose-6-phosphate isomerase (gene PGI, UniProt A7H491, HMDBP13246); also called GPI, Phosphoglucose isomerase, Phosphohexose isomerase, PGI, PHI

Organism: Campylobacter jejuni subsp. doylei 269.97
EC: 5.3.1.9
Domains: PGI (PF00342)

Reactions:
Glucose 6-phosphate = Fructose 6-phosphate (experimental data)
Glucose 6-phosphate = beta-D-Glucose 6-phosphate (experimental data; R02739)
Glucose 6-phosphate = Beta-D-Fructose 6-phosphate (experimental data; R02740)
beta-D-Glucose 6-phosphate = Beta-D-Fructose 6-phosphate (experimental data; R03321)

Pathways:
Amino sugar and nucleotide sugar metabolism (map00520); Biosynthesis of secondary metabolites (map01110); Carbon metabolism (map01200); gluconeogenesis; glycolysis; Glycolysis / Gluconeogenesis (map00010); Microbial metabolism in diverse environments (map01120); Pentose phosphate pathway (map00030); Starch and sucrose metabolism (map00500)

Gene Ontology:
Biological process: gluconeogenesis; glycolysis
Cellular component: cytoplasm
Molecular function: glucose-6-phosphate isomerase activity